MNXR165534: reaction in the MetaNetX namespace

Reaction: D-glucose (MNXM1364061) + 26-desgluco-avenacoside A (MNXM727161) = avenacoside A (MNXM735995) + H2O (WATER)
Mass and charge balanced.
Compounds:
- D-glucose (MNXM1364061; chebi:4167), C6H12O6, charge 0, SMILES OC[C@H]1OC(O)[C@H](O)[C@@H](O)[C@@H]1O
- 26-desgluco-avenacoside A (MNXM727161; chebi:75932), C45H72O18, charge 0, SMILES C[C@@H]1O[C@@H](O[C@H]2[C@H](O[C@H]3CC[C@@]4(C)C(=CC[C@H]5[C@@H]6C[C@@H]7O[C@]8(CC[C@@](C)(CO)O8)[C@@H](C)[C@@H]7[C@@]6(C)CC[C@@H]54)C3)O[C@H](CO)[C@@H](O[C@@H]3O[C@H](CO)[C@@H](O)[C@H](O)[C@H]3O)[C@@H]2O)[C@H](O)[C@H](O)[C@H]1O
- avenacoside A (MNXM735995; chebi:2937), C51H82O23, charge 0, SMILES C[C@@H]1O[C@@H](O[C@H]2[C@H](O[C@H]3CC[C@@]4(C)C(=CC[C@H]5[C@@H]6C[C@@H]7O[C@]8(CC[C@@](C)(CO[C@@H]9O[C@H](CO)[C@@H](O)[C@H](O)[C@H]9O)O8)[C@@H](C)[C@@H]7[C@@]6(C)CC[C@@H]54)C3)O[C@H](CO)[C@@H](O[C@@H]3O[C@H](CO)[C@@H](O)[C@H](O)[C@H]3O)[C@@H]2O)[C@H](O)[C@H](O)[C@H]1O
- H2O (WATER; mnx:WATER), H2O, charge 0, SMILES [H]O[H]

The same reaction in each source database:
- Rhea 12468: avenacoside A + H2O = 26-desgluco-avenacoside A + D-glucose
